Organism: Escherichia coli K-12 MG1655
EC: 1.5.5.-
General function: oxidoreductase activity
Specific function: Probably accepts electrons from YgcQ/YgcR and reduces a quinone.

## Gene Ontology
Function: oxidoreductase activity

Protein: Probable electron transfer flavoprotein-quinone oxidoreductase YgcN (ygcN, b2766, UniProt Q46904)